# ZIC family zinc fingers
Organism: Homo sapiens
Source: HGNC, mainclass

Members (5):
ZIC1, ZIC2, ZIC3, ZIC4, ZIC5